Relations of Homo sapiens CPOX in Comparative Toxicogenomics Database, through Pathway Commons
Gene-to-gene relations here were derived automatically, often by joining two papers through a shared chemical. They need not mean that one gene acts on the other.

CPOX changes the state of ALB [PMID 11248690, 16336266]; APP [PMID 11248690, 25211009, 25387246]; CCL3 [PMID 11248690, 23355332]; DGCR8 [PMID 11248690, 21454614]; GUCY1B1 [PMID 11248690]; IL1B [PMID 11248690, 23355332]; LYZ [PMID 11248690, 23355332]; TNF [PMID 11248690, 23355332].
CPOX controls consumption of coproporphyrinogen III [PMID 19339664].
CPOX controls production of HEME [PMID 11248690]; Isocoproporphyrin [PMID 15967199, 16214298]; protoporphyrinogen [PMID 11248690, 19339664].
CPOX has its expression controlled by NOG [PMID 27188386].
CPOX has its state changed by OGA.
CPOX is affected by CGP 52608 [PMID 28238834]; Mercury [PMID 16214298, 19339664]; N(alpha)-methyl-L-tryptophan [PMID 31054353]; aflatoxin B1 [PMID 27153756]; aristolochic acid A [PMID 33212167]; benzo[a]pyrene [PMID 15034205, 21632981, 27901495]; bisphenol A [PMID 21786754, 30903817, 31601247, 34186270, 37567409]; cisplatin [PMID 27392435]; copper(II) sulfate [PMID 19549813]; cyclosporin A [PMID 25562108]; dorsomorphin [PMID 27188386]; doxorubicin [PMID 29803840]; enzyme inhibitor [PMID 23301498]; fulvestrant [PMID 31601247]; ivermectin [PMID 32959892]; paracetamol [PMID 25704631]; sunitinib [PMID 31533062]; temozolomide [PMID 31758290]; valproic acid [PMID 23179753, 25979313, 26272509, 27188386, 28001369, 29154799].
CPOX is in a complex with RORA.